Organism: Homo sapiens
EC: 3.1.3.16, 3.1.3.52
Location: Mitochondrion matrix
General function: Involved in catalytic activity
Specific function: Regulates the mitochondrial permeability transition pore and is essential for cellular survival and development.
Domains: PP2C (PF00481)

Reactions
A phosphoprotein + Water = a protein + Phosphate (experimental data)

Associated metabolites
Magnesium; Manganese; Water; Phosphate

Gene Ontology
Biological process: protein dephosphorylation
Cellular component: mitochondrial matrix; mitochondrion
Component: protein complex; macromolecular complex; protein serine/threonine phosphatase complex
Function: phosphoric ester hydrolase activity; phosphoprotein phosphatase activity; phosphatase activity; protein serine/threonine phosphatase activity; hydrolase activity; hydrolase activity, acting on ester bonds; catalytic activity
Molecular function: protein serine/threonine phosphatase activity; metal ion binding
Process: cellular metabolic process; phosphorus metabolic process; phosphate metabolic process; dephosphorylation; protein amino acid dephosphorylation; metabolic process

References
PMID 14702039, PMID 15815621, PMID 15489334, PMID 17974005, PMID 17374715, PMID 17336929

Protein: Protein phosphatase 1K, mitochondrial (gene PPM1K, UniProt Q8N3J5, HMDBP08798, locus 4q22.1); also called PP2C domain-containing protein phosphatase 1K, PP2C-kappa, PP2C-like mitochondrial protein, PP2C-type mitochondrial phosphoprotein phosphatase, PTMP, Protein phosphatase 2C isoform kappa